MNXR173241: alpha-L-arabinan arabinofuranohydrolase

Reaction: alpha-L-arabinofuranose (MNXM735718) = H2O (WATER)
Not balanced or not checked.
EC numbers: 3.2.1.55 (non-reducing end alpha-L-arabinofuranosidase)

The same reaction in each source database:
- ModelSEED rxn15247 (alpha-L-arabinan arabinofuranohydrolase; R01762): H2O = alpha-L-Arabinose
